# Labriformin
KEGG compound C08871

[Properties]
- Formula: C31H39NO10S
- Exact mass: 617.2295
- Mol weight: 617.71

[Classification]
- Phytochemical compounds > Terpenoids > Steroids > Cardanolide
- Glycosides > O-glycosides > Cardiac glycosides

[Cross-references]
- CAS: 66419-07-6
- PubChem: 11064
- KNApSAcK: C00003627
- NIKKAJI: J74.580D
